Glycolysis in Thermotoga sp. (strain RQ2)

Class: Carbohydrate degradation

Sub-pathway: D-glyceraldehyde 3-phosphate and glycerone phosphate from D-glucose
Step 3 of 4: ATP-dependent 6-phosphofructokinase, gene pfkA (TRQ2_0739), UniProt B1L9U3, EC 2.7.1.11
  beta-D-fructose 6-phosphate + ATP = beta-D-fructose 1,6-bisphosphate + ADP + H(+) [RHEA:16109]
  Cofactors: Mg(2+)
  Regulation: Allosterically activated by ADP and other diphosphonucleosides, and allosterically inhibited by phosphoenolpyruvate.
  Location: Cytoplasm
  Function: Catalyzes the phosphorylation of D-fructose 6-phosphate to fructose 1,6-bisphosphate by ATP, the first committing step of glycolysis.
  Evidence for the pathway: by sequence model

Sub-pathway: pyruvate from D-glyceraldehyde 3-phosphate
Step 2 of 5: Phosphoglycerate kinase, gene pgk (TRQ2_0240), UniProt B1L8B8, EC 2.7.2.3
  (2R)-3-phosphoglycerate + ATP = (2R)-3-phospho-glyceroyl phosphate + ADP [RHEA:14801]
  Location: Cytoplasm
  Evidence for the pathway: by sequence model
Step 3 of 5: Probable 2,3-bisphosphoglycerate-independent phosphoglycerate mutase, gene apgM (TRQ2_1050), UniProt B1LAP9, EC 5.4.2.12
  (2R)-2-phosphoglycerate = (2R)-3-phosphoglycerate [RHEA:15901]
  Function: Catalyzes the interconversion of 2-phosphoglycerate and 3-phosphoglycerate.
  Evidence for the pathway: by sequence model
Step 4 of 5: Enolase, gene eno (TRQ2_0050), UniProt B1LCF4, EC 4.2.1.11
  (2R)-2-phosphoglycerate = phosphoenolpyruvate + H2O [RHEA:10164]
  Cofactors: Mg(2+)
  Location: Cytoplasm. Secreted. Cell surface
  Evidence for the pathway: by sequence model
